octanoyl-[acyl-carrier protein] biosynthesis (mitochondria, yeast)

Organism: Saccharomyces cerevisiae S288C
Source: YeastCyc 27.5

Identifier: PWY-7388
Synonyms: octanoyl-ACP biosynthesis (mitochondria, yeast)
Pathway class: Fatty Acid Biosynthesis
Linked pathways: an acetyl-[acp] -> fatty acid biosynthesis initiation (mitochondria)
Evidence: experimental
References: PMID 19570983, 9187370, 6137188, 18779316, 19686777, 16950653, 16246072, 14761959, 7906156, 9388293, 14562095, 8412701, 7988550, 15387819, 11509667, 12614607

Reaction steps:
1. an acetyl-[acp] + a malonyl-[acp] + H+ => an acetoacetyl-[acp] + a soluble [acyl-carrier protein] + CO2 (EC 2.3.1.41, 2.3.1.179; 3-OXOACYL-ACP-SYNTH-BASE-RXN)
   enzyme: acetoacetyl-[acyl-carrier-protein] synthase, encoded by CEM1 (YER061C); evidence: experimental, PMID 8412701, 7988550
2. an acetoacetyl-[acp] + NADPH + H+ => a (3R)-3-hydroxybutanoyl-[acp] + NADP+ (EC 1.1.1.100; RXN-9514)
   enzyme: 3-oxoacyl-[acyl-carrier-protein] reductase, encoded by OAR1 (YKL055C); evidence: experimental, PMID 14562095
3. a (3R)-3-hydroxybutanoyl-[acp] => H2O + a (2E)-but-2-enoyl-[acp] (EC 4.2.1.59; 4.2.1.58-RXN)
   no enzyme is linked to this step in the database
4. a (2E)-but-2-enoyl-[acp] + NADPH + H+ => a butanoyl-[acp] + NADP+ (EC 1.3.1.104, 1.3.1.10, 1.3.1.39; RXN-9515)
   enzyme: enoyl-[acyl-carrier-protein] reductase, mitochondrial, encoded by ETR1 (YBR026C); evidence: experimental, PMID 11509667, 12614607
5. a butanoyl-[acp] + a malonyl-[acp] + H+ => a 3-oxohexanoyl-[acp] + CO2 + a soluble [acyl-carrier protein] (EC 2.3.1.179, 2.3.1.41; RXN-9516)
   enzyme: 3-oxoacyl-[acyl-carrier-protein] synthase, encoded by CEM1 (YER061C); evidence: experimental, PMID 8412701, 7988550
6. a 3-oxohexanoyl-[acp] + NADPH + H+ => a (3R)-3-hydroxyhexanoyl-[acp] + NADP+ (EC 1.1.1.100; RXN-9518)
   enzyme: 3-oxoacyl-[acyl-carrier-protein] reductase, encoded by OAR1 (YKL055C); evidence: experimental, PMID 14562095
7. a (3R)-3-hydroxyhexanoyl-[acp] => a (2E)-hex-2-enoyl-[acp] + H2O (EC 4.2.1.59; RXN-9520)
   no enzyme is linked to this step in the database
8. a (2E)-hex-2-enoyl-[acp] + NADPH + H+ => a hexanoyl-[acp] + NADP+ (EC 1.3.1.104, 1.3.1.10, 1.3.1.39; RXN-9521)
   no enzyme is linked to this step in the database
9. a hexanoyl-[acp] + a malonyl-[acp] + H+ => a 3-oxooctanoyl-[acp] + CO2 + a soluble [acyl-carrier protein] (EC 2.3.1.179, 2.3.1.41; RXN-9523)
   enzyme: 3-oxoacyl-[acyl-carrier-protein] synthase, encoded by CEM1 (YER061C); evidence: experimental, PMID 8412701, 7988550
10. a 3-oxooctanoyl-[acp] + NADPH + H+ => a (3R)-3-hydroxyoctanoyl-[acp] + NADP+ (EC 1.1.1.100; RXN-9524)
   enzyme: 3-oxoacyl-[acyl-carrier-protein] reductase, encoded by OAR1 (YKL055C); evidence: experimental, PMID 14562095
11. a (3R)-3-hydroxyoctanoyl-[acp] => a (2E)-oct-2-enoyl-[acp] + H2O (EC 4.2.1.59; 4.2.1.59-RXN)
   no enzyme is linked to this step in the database
12. a (2E)-oct-2-enoyl-[acp] + NADPH + H+ => an octanoyl-[acp] + NADP+ (EC 1.3.1.104, 1.3.1.10, 1.3.1.39; RXN-9526)
   no enzyme is linked to this step in the database

Genes (6): CEM1, OAR1, ETR1, HFA1, MCT1, HTD2
